Caption: Mechanisms of heat stress response and resistance in plants. The figure illustrates plant heat stress responses through molecular mechanisms, demonstrating how transcription factors and Calcium-dependent protein kinases (CDPKs) function in signaling pathways to regulate heat tolerance. The transcription factors ERF3, ATF3, CsABF2, HsfA2, WRKY33, HSFs, and ABF4 initiate stress-responsive gene expression when plants encounter elevated temperatures. The CDPKs GhCDPK16, AtCDPK4/11, AtCPK3, CsCDPK20, TaCDPK10, AtCPK10, GhCDPK45/37/40, AtCPK8, and GhCDPK16/15/19/27 function through phosphorylation to control stomatal function as well as plasma membrane stability and enzymatic activity. For instance, AtCPK3 activates S-type anion channels, such as SLAC1, in guard cells when it receives signals from calcium. This makes it easier for ions to leave the cell and for the stomata to shut. During ethylene signaling, AtCPK3 also makes more reactive oxygen species (ROS) through NADPH oxidases (AtRBOHD/F). It also helps close stomata when pathogens are present by chance (Mori et al., 2006; Boudsocq and Sheen, 2013; Zhang et al., 2022). TaCDPK10 is a kinase in guard cells that senses Ca²+ and controls the activity of inward K+ channels. It also helps close stomata to lower transpiration. Cellular protection against thermal damage depends on reactive oxygen species (ROS), small heat shock proteins (sHSPs), and antioxidant enzymes, including catalase (CAT3). Together, these mechanisms help plants survive heat stress conditions, and scientists can use them to develop molecular approaches to enhance crop thermotolerance
Paper: Calcium-dependent protein kinases as central hubs in plant abiotic stress signaling: mechanisms and prospects for crop improvement. Samuel Azupio, et al. Front Plant Sci. 2026 Jan 30;16(NA). PMC12903280, F3
Pathway figure: Heat stress response and resistance in plants
